# spermidine:oxygen oxidoreductase (spermidine-forming)
KEGG reaction R09076

[Equation]
Spermine + Oxygen + H2O <=> Spermidine + 3-Aminopropanal + Hydrogen peroxide

[Compounds]
* H2O (C00001, H2O)
* Oxygen (C00007, O2)
* Hydrogen peroxide (C00027, H2O2)
* Spermidine (C00315, C7H19N3)
* Spermine (C00750, C10H26N4)
* 3-Aminopropanal (C05665, C3H7NO)

[Substrate-product pairs]
* Spermidine / Spermine (RC00053)
* Spermine / 3-Aminopropanal (RC00225)
* Oxygen / Hydrogen peroxide (RC02755)

[Pathways]
* Arginine and proline metabolism (map00330)
* beta-Alanine metabolism (map00410)
* Pantothenate and CoA biosynthesis (map00770)
* Metabolic pathways (map01100)
* Biosynthesis of cofactors (map01240)

[Modules]
* Pantothenate biosynthesis, 2-oxoisovalerate/spermine => pantothenate (M00913)

[Enzymes]
* spermine oxidase (EC 1.5.3.16)
* non-specific polyamine oxidase (EC 1.5.3.17)

[Orthologs]
* spermine oxidase (SMOX, PAO5, K12259): human SMOX; Arabidopsis PAO5
* polyamine oxidase (MPAO, PAO1, K13366): Arabidopsis PAO1
* polyamine oxidase (FMS1, K13367): budding yeast FMS1
* polyamine oxidase (PAO4, PAO3, K17839): Arabidopsis PAO4, PAO2, PAO3

[Cross-references]
* RHEA: 25807
